MNXR184787: reaction in the MetaNetX namespace

Reaction: Phoenicoxanthin (MNXM3530) + H2O (WATER) = 3,4',4'-trihydroxyechinenone (MNXM818642)
Mass and charge balanced.
Compounds:
- Phoenicoxanthin (MNXM3530; chebi:80216), C40H52O3, charge 0, SMILES CC1=C(/C=C/C(C)=C/C=C/C(C)=C/C=C/C=C(C)/C=C/C=C(C)/C=C/C2=C(C)C(=O)[C@@H](O)CC2(C)C)C(C)(C)CCC1=O
- H2O (WATER; mnx:WATER), H2O, charge 0, SMILES [H]O[H]
- 3,4',4'-trihydroxyechinenone (MNXM818642; metacycM:CPD-20429), C40H54O4, charge 0, SMILES CC1=C(/C=C/C(C)=C/C=C/C(C)=C/C=C/C=C(C)/C=C/C=C(C)/C=C/C2=C(C)C(O)(O)CCC2(C)C)C(C)(C)CC(O)C1=O

The same reaction in each source database:
- MetaCyc RXN-18972: 3,4',4'-trihydroxyechinenone => adonirubin + H2O
- ModelSEED rxn42770: 3,4',4'-trihydroxy-4-keto-beta,beta-carotene = H2O + Adonirubin
